MNXR190498: Hexanoyl-CoA:acetyl-CoA C-acyltransferase

Reaction: 3-oxooctanoyl-CoA + CoA = hexanoyl-CoA + acetyl-CoA
Mass and charge balanced.
EC numbers: 2.3.1.16 (acetyl-CoA C-acyltransferase); 2.3.1.9 (acetyl-CoA C-acetyltransferase)

The same reaction in each source database:
- BiGG ACACT3 (Hexanoyl-CoA:acetyl-CoA C-acyltransferase): Acetyl-CoA + Hexanoyl-CoA (n-C6:0CoA) = Coenzyme A + 3-Oxooctanoyl-CoA
- BiGG ACACT3m (Acetyl-CoA C-acyltransferase (C8:0)): Coenzyme A + 3-Oxooctanoyl-CoA = Acetyl-CoA + Hexanoyl-CoA (n-C6:0CoA)
- BiGG ACACT3r (Acetyl-CoA C-acyltransferase (hexanoyl-CoA) (r)): 3-Oxooctanoyl-CoA + Coenzyme A = Acetyl-CoA + Hexanoyl-CoA (n-C6:0CoA)
- BiGG ACACT8 (3-ketoacyl-CoA thiolase): Acetyl-CoA + Hexanoyl-CoA (n-C6:0CoA) = 3-Oxooctanoyl-CoA + Coenzyme A
- BiGG HMR_3097 (Acetyl Coenzyme A C-Acyltransferase): Acetyl-CoA + Hexanoyl-CoA (n-C6:0CoA) = Coenzyme A + 3-Oxo-Octanoyl Coenzyme A
- BiGG r0732 (Hexanoyl Coenzyme A:Acetyl Coenzyme A C-Acyltransferase): Acetyl-CoA + Hexanoyl-CoA (n-C6:0CoA) = Coenzyme A + 3-Oxo-Octanoyl Coenzyme A
- KEGG R04747 (hexanoyl-CoA:acetyl-CoA C-acyltransferase): Hexanoyl-CoA + Acetyl-CoA <=> CoA + 3-Oxooctanoyl-CoA
- MetaCyc RXN-14277 (hexanoyl-CoA C-acyltransferase): hexanoyl-CoA + acetyl-CoA <= 3-oxooctanoyl-CoA + coenzyme A
- Rhea 31203: hexanoyl-CoA + acetyl-CoA = 3-oxooctanoyl-CoA + CoA
- SABIO-RK 4403: Acetyl-CoA + Hexanoyl-CoA = Coenzyme A + 3-Oxooctanoyl-CoA
- ModelSEED rxn03248 (Hexanoyl-CoA:acetyl-CoA C-acyltransferase; 3-ketoacyl-CoA thiolase; 3oxoacyl-coa thiolase (c8:0); R04747; acetyl-CoA C-acyltransferase (hexanoyl-CoA); acetyl-CoA C-acyltransferase (hexanoyl-CoA) (r); acetyl-CoA C-acyltransferase, putative / 3-ketoacyl-CoA thiolase, putative; hexanoyl-CoA C-acyltransferase): Acetyl-CoA + Hexanoyl-CoA = CoA + 3-Oxooctanoyl-CoA
- ModelSEED rxn19977 (Hexanoyl-CoA:acetyl-CoA C-acyltransferase; 3-ketoacyl-CoA thiolase; 3oxoacyl-coa thiolase (c8:0); acetyl-CoA C-acyltransferase (hexanoyl-CoA); acetyl-CoA C-acyltransferase (hexanoyl-CoA) (r); acetyl-CoA C-acyltransferase, putative / 3-ketoacyl-CoA thiolase, putative; hexanoyl-CoA C-acyltransferase; rxn829_m): Acetyl-CoA + Hexanoyl-CoA = CoA + 3-Oxooctanoyl-CoA
- ModelSEED rxn19989 (acetyl-CoA C-acyltransferase, putative / 3-ketoacyl-CoA thiolase, putative; 3-ketoacyl-CoA thiolase; 3oxoacyl-coa thiolase (c8:0); Hexanoyl-CoA:acetyl-CoA C-acyltransferase; R_R04747_x; acetyl-CoA C-acyltransferase (hexanoyl-CoA); acetyl-CoA C-acyltransferase (hexanoyl-CoA) (r); hexanoyl-CoA C-acyltransferase): Acetyl-CoA + Hexanoyl-CoA = CoA + 3-Oxooctanoyl-CoA
- VMH ACACT3r: Acetyl-CoA + Hexanoyl-CoA (n-C6:0CoA) => Coenzyme A + 3-Oxooctanoyl-CoA
- VMH HMR_3097: Coenzyme A + 3-Oxooctanoyl-CoA => Acetyl-CoA + Hexanoyl-CoA (n-C6:0CoA)
- VMH r0732: Coenzyme A + 3-Oxooctanoyl-CoA => Acetyl-CoA + Hexanoyl-CoA (n-C6:0CoA)
